# Fibrin complex

Organism: Homo sapiens
Source: CORUM
Cell line: blood
Purification: comigration in gel electrophoresis
Reference: PMID 5269236

Fibrin is a polymer consisting of alpha-, beta-, and gamma-chains (PMID:5269236). Fibrin clots are formed during the coagulation process (PMID:5269236, PMID:16102057).

Subunits (3):
- FGA (fibrinogen alpha chain): Fibrinogen alpha chain
- FGB (fibrinogen beta chain): Fibrinogen beta chain
- FGG (fibrinogen gamma chain): Fibrinogen gamma chain

Functions: plasminogen activation; blood coagulation, fibrin clot formation
